Organism: Bos taurus
Type: enzyme
EC: 1.14.14.1
General function: Secondary metabolites biosynthesis, transport and catabolism
Specific function: Cytochromes P450 are a group of heme-thiolate monooxygenases. In liver microsomes, this enzyme is involved in an NADPH-dependent electron transport pathway. It oxidizes a variety of structurally unrelated compounds, including steroids, fatty acids, and xenobiotics.

Reactions:
Arachidonic acid + Oxygen => 19(S)-HETE + Water

Associated metabolites:
Iron; Heme

Protein: Cytochrome P450 2D14 (gene CYP2D14, UniProt Q01361, BMDBP00041)